Secondary Metabolites: Ubiquinol biosynthesis 2 (PW002036)

Organism: Escherichia coli K-12 MG1655
Source: ECMDB

Reactions of these enzymes among the pathway's metabolites
1. Chorismate => Pyruvic acid + 4-Hydroxybenzoic acid; enzyme: Chorismate--pyruvate lyase (ubiC)
2. Farnesyl pyrophosphate + 5 Isopentenyl pyrophosphate => 5 Pyrophosphate + Octaprenyl diphosphate; enzyme: Octaprenyl-diphosphate synthase (ispB)
3. 4-Hydroxybenzoic acid + Octaprenyl diphosphate => Pyrophosphate + 3-Octaprenyl-4-hydroxybenzoate; enzyme: 4-hydroxybenzoate octaprenyltransferase (ubiA)
4. 3-Octaprenyl-4-hydroxybenzoate + Hydrogen Ion => Carbon dioxide + 2-Octaprenylphenol; enzyme: 3-octaprenyl-4-hydroxybenzoate carboxy-lyase (ubiD)

Proteins
2-octaprenyl-3-methyl-6-methoxy-1,4-benzoquinol hydroxylase (ubiF, b0662, P75728); 2-octaprenyl-6-methoxyphenol hydroxylase (ubiH, b2907, P25534); 3-demethylubiquinone-9 3-methyltransferase (ubiG, b2232, P17993); 3-octaprenyl-4-hydroxybenzoate carboxy-lyase (ubiD, b3843, P0AAB4); 4-hydroxybenzoate octaprenyltransferase (ubiA, b4040, P0AGK1); Chorismate--pyruvate lyase (ubiC, b4039, P26602); Octaprenyl-diphosphate synthase (ispB, b3187, P0AD57); Ubiquinone/menaquinone biosynthesis methyltransferase ubiE (ubiE, b3833, P0A887)

Metabolites
2-Octaprenyl-6-hydroxyphenol; 2-Octaprenyl-6-methoxy-1,4-benzoquinol; 2-Octaprenylphenol; 2-methoxy-6-(all-trans-octaprenyl)phenol; 3-Octaprenyl-4-hydroxybenzoate; 4-Hydroxybenzoic acid; Carbon dioxide; Chorismate; Farnesyl pyrophosphate; Hydrogen ion; Isopentenyl pyrophosphate; Magnesium; Manganese; NADP; NADPH; Octaprenyl diphosphate; Oxygen; Pyruvic acid; S-Adenosylhomocysteine; Ubiquinol-8; Water; Zinc